One subsystem of yeast-GEM, a genome-scale metabolic model of Saccharomyces cerevisiae S288C, version 9.1.1: 36 reactions and 11 genes.

- ergosterol [cell envelope] <=> ergosterol [cytoplasm]. ergosterol transport, encoded by PDR11 [YIL013C] or AUS1 [YOR011W]. PMID 17434796.
- fecosterol [cell envelope] <=> fecosterol [cytoplasm]. fecosterol transport, encoded by PDR11 [YIL013C] or AUS1 [YOR011W]. PMID 17434796.
- (1->3)-beta-D-glucan [cell envelope] <=> (1->3)-beta-D-glucan [cytoplasm]. (1->3)-beta-D-glucan transport, no gene assigned.
- choline [cell envelope] <=> choline [cytoplasm]. choline transport, encoded by HNM1 [YGL077C] or PNS1 [YOR161C].
- zymosterol [cell envelope] <=> zymosterol [cytoplasm]. zymosterol transport, encoded by PDR11 [YIL013C] or AUS1 [YOR011W].
- ATP [cytoplasm] <=> ATP [cell envelope]. ATP transport, cytoplasm-cell envelope, no gene assigned.
- ADP [cytoplasm] <=> ADP [cell envelope]. ADP transport, cytoplasm-cell envelope, no gene assigned.
- H+ [cytoplasm] <=> H+ [cell envelope]. H+ transport, cytoplasm-cell envelope, no gene assigned.
- H2O [cytoplasm] <=> H2O [cell envelope]. H2O transport, cytoplasm-cell envelope, encoded by AQY2 [YLL052C] or YLL053C or AQY1 [YPR192W].
- phosphate [cytoplasm] <=> phosphate [cell envelope]. phosphate transport, cytoplasm-cell envelope, encoded by PHO87 [YCR037C] or PHO90 [YJL198W] or PHO84 [YML123C].
- sn-glycero-3-phosphocholine [cell envelope] <=> sn-glycero-3-phosphocholine [cytoplasm]. sn-glycero-3-phosphocholine transport, cell envelope-cytoplasm, encoded by GIT1 [YCR098C].
- 1-(sn-glycero-3-phospho)-1D-myo-inositol [cell envelope] <=> 1-(sn-glycero-3-phospho)-1D-myo-inositol [cytoplasm]. 1-(sn-glycero-3-phospho)-1D-myo-inositol transport, cell envelope-cytoplasm, encoded by GIT1 [YCR098C].
- palmitate [cell envelope] <=> palmitate [cytoplasm]. palmitate transport, cell envelope-cytoplasm, no gene assigned.
- palmitoleate [cell envelope] <=> palmitoleate [cytoplasm]. palmitoleate transport, cell envelope-cytoplasm, no gene assigned.
- stearate [cell envelope] <=> stearate [cytoplasm]. stearate transport, cell envelope-cytoplasm, no gene assigned.
- oleate [cell envelope] <=> oleate [cytoplasm]. oleate transport, cell envelope-cytoplasm, no gene assigned.
- icosanoyl-CoA [cell envelope] <=> icosanoyl-CoA [cytoplasm]. icosanoyl-CoA transport, cell envelope-cytoplasm, no gene assigned.
- docosanoyl-CoA [cell envelope] <=> docosanoyl-CoA [cytoplasm]. docosanoyl-CoA transport, cell envelope-cytoplasm, no gene assigned.
- tetracosanoyl-CoA [cell envelope] <=> tetracosanoyl-CoA [cytoplasm]. tetracosanoyl-CoA transport, cell envelope-cytoplasm, no gene assigned.
- hexacosanoyl-CoA [cell envelope] <=> hexacosanoyl-CoA [cytoplasm]. hexacosanoyl-CoA transport, cell envelope-cytoplasm, no gene assigned.
- 1-phosphatidyl-1D-myo-inositol 4,5-bisphosphate (1-16:0, 2-16:1) [cell envelope] <=> 1-phosphatidyl-1D-myo-inositol 4,5-bisphosphate (1-16:0, 2-16:1) [cytoplasm]. 1-phosphatidyl-1D-myo-inositol 4,5-bisphosphate (1-16:0, 2-16:1) transport, cell envelope-cytoplasm, no gene assigned.
- 1-phosphatidyl-1D-myo-inositol 4,5-bisphosphate (1-16:1, 2-16:1) [cell envelope] <=> 1-phosphatidyl-1D-myo-inositol 4,5-bisphosphate (1-16:1, 2-16:1) [cytoplasm]. 1-phosphatidyl-1D-myo-inositol 4,5-bisphosphate (1-16:1, 2-16:1) transport, cell envelope-cytoplasm, no gene assigned.
- 1-phosphatidyl-1D-myo-inositol 4,5-bisphosphate (1-18:0, 2-16:1) [cell envelope] <=> 1-phosphatidyl-1D-myo-inositol 4,5-bisphosphate (1-18:0, 2-16:1) [cytoplasm]. 1-phosphatidyl-1D-myo-inositol 4,5-bisphosphate (1-18:0, 2-16:1) transport, cell envelope-cytoplasm, no gene assigned.
- 1-phosphatidyl-1D-myo-inositol 4,5-bisphosphate (1-18:1, 2-16:1) [cell envelope] <=> 1-phosphatidyl-1D-myo-inositol 4,5-bisphosphate (1-18:1, 2-16:1) [cytoplasm]. 1-phosphatidyl-1D-myo-inositol 4,5-bisphosphate (1-18:1, 2-16:1) transport, cell envelope-cytoplasm, no gene assigned.
- 1-phosphatidyl-1D-myo-inositol 4,5-bisphosphate (1-16:0, 2-18:1) [cell envelope] <=> 1-phosphatidyl-1D-myo-inositol 4,5-bisphosphate (1-16:0, 2-18:1) [cytoplasm]. 1-phosphatidyl-1D-myo-inositol 4,5-bisphosphate (1-16:0, 2-18:1) transport, cell envelope-cytoplasm, no gene assigned.
- 1-phosphatidyl-1D-myo-inositol 4,5-bisphosphate (1-16:1, 2-18:1) [cell envelope] <=> 1-phosphatidyl-1D-myo-inositol 4,5-bisphosphate (1-16:1, 2-18:1) [cytoplasm]. 1-phosphatidyl-1D-myo-inositol 4,5-bisphosphate (1-16:1, 2-18:1) transport, cell envelope-cytoplasm, no gene assigned.
- 1-phosphatidyl-1D-myo-inositol 4,5-bisphosphate (1-18:0, 2-18:1) [cell envelope] <=> 1-phosphatidyl-1D-myo-inositol 4,5-bisphosphate (1-18:0, 2-18:1) [cytoplasm]. 1-phosphatidyl-1D-myo-inositol 4,5-bisphosphate (1-18:0, 2-18:1) transport, cell envelope-cytoplasm, no gene assigned.
- 1-phosphatidyl-1D-myo-inositol 4,5-bisphosphate (1-18:1, 2-18:1) [cell envelope] <=> 1-phosphatidyl-1D-myo-inositol 4,5-bisphosphate (1-18:1, 2-18:1) [cytoplasm]. 1-phosphatidyl-1D-myo-inositol 4,5-bisphosphate (1-18:1, 2-18:1) transport, cell envelope-cytoplasm, no gene assigned.
- 1-phosphatidyl-1D-myo-inositol 4-phosphate (1-16:0, 2-16:1) [cell envelope] <=> 1-phosphatidyl-1D-myo-inositol 4-phosphate (1-16:0, 2-16:1) [cytoplasm]. 1-phosphatidyl-1D-myo-inositol 4-phosphate (1-16:0, 2-16:1) transport, cell envelope-cytoplasm, no gene assigned.
- 1-phosphatidyl-1D-myo-inositol 4-phosphate (1-16:1, 2-16:1) [cell envelope] <=> 1-phosphatidyl-1D-myo-inositol 4-phosphate (1-16:1, 2-16:1) [cytoplasm]. 1-phosphatidyl-1D-myo-inositol 4-phosphate (1-16:1, 2-16:1) transport, cell envelope-cytoplasm, no gene assigned.
- 1-phosphatidyl-1D-myo-inositol 4-phosphate (1-18:0, 2-16:1) [cell envelope] <=> 1-phosphatidyl-1D-myo-inositol 4-phosphate (1-18:0, 2-16:1) [cytoplasm]. 1-phosphatidyl-1D-myo-inositol 4-phosphate (1-18:0, 2-16:1) transport, cell envelope-cytoplasm, no gene assigned.
- 1-phosphatidyl-1D-myo-inositol 4-phosphate (1-18:1, 2-16:1) [cell envelope] <=> 1-phosphatidyl-1D-myo-inositol 4-phosphate (1-18:1, 2-16:1) [cytoplasm]. 1-phosphatidyl-1D-myo-inositol 4-phosphate (1-18:1, 2-16:1) transport, cell envelope-cytoplasm, no gene assigned.
- 1-phosphatidyl-1D-myo-inositol 4-phosphate (1-16:0, 2-18:1) [cell envelope] <=> 1-phosphatidyl-1D-myo-inositol 4-phosphate (1-16:0, 2-18:1) [cytoplasm]. 1-phosphatidyl-1D-myo-inositol 4-phosphate (1-16:0, 2-18:1) transport, cell envelope-cytoplasm, no gene assigned.
- 1-phosphatidyl-1D-myo-inositol 4-phosphate (1-16:1, 2-18:1) [cell envelope] <=> 1-phosphatidyl-1D-myo-inositol 4-phosphate (1-16:1, 2-18:1) [cytoplasm]. 1-phosphatidyl-1D-myo-inositol 4-phosphate (1-16:1, 2-18:1) transport, cell envelope-cytoplasm, no gene assigned.
- 1-phosphatidyl-1D-myo-inositol 4-phosphate (1-18:0, 2-18:1) [cell envelope] <=> 1-phosphatidyl-1D-myo-inositol 4-phosphate (1-18:0, 2-18:1) [cytoplasm]. 1-phosphatidyl-1D-myo-inositol 4-phosphate (1-18:0, 2-18:1) transport, cell envelope-cytoplasm, no gene assigned.
- 1-phosphatidyl-1D-myo-inositol 4-phosphate (1-18:1, 2-18:1) [cell envelope] <=> 1-phosphatidyl-1D-myo-inositol 4-phosphate (1-18:1, 2-18:1) [cytoplasm]. 1-phosphatidyl-1D-myo-inositol 4-phosphate (1-18:1, 2-18:1) transport, cell envelope-cytoplasm, no gene assigned.

Genes: PDR11, AUS1, HNM1, PNS1, AQY2, YLL053C, AQY1, PHO87, PHO90, PHO84, GIT1

Subsystem: Transport [c, ce]